GLE1 (SGD:S000002366)
Organism: Saccharomyces cerevisiae S288C
Type: Gene Ontology causal activity model

Annotated activities:
- GLE1 has enzyme activator activity [PMID 16783364]
- GLE1 has inositol hexakisphosphate binding [PMID 16783363]
- GLE1 acts in tRNA export from nucleus [PMID 31453808]
- GLE1 acts in regulation of translational initiation [PMID 18724935]
- GLE1 acts in regulation of translational termination [PMID 20371601]
- GLE1 acts in poly(A)+ mRNA export from nucleus [PMID 27385342]
- GLE1 acts in mRNA export from nucleus [PMID 20371601]
- GLE1 has phospholipid binding [PMID 17897934]
- GLE1 has translation initiation factor binding; input PRT1 [PMID 18724935]
- GLE1 has translation initiation factor binding; input TIF35 [PMID 18724935]
Other statements:
- GLE1 (located in cytoplasm) [PMID 10610322]
- GLE1 (located in mitochondrion) [PMID 16823961]
- GLE1 (part of nuclear pore cytoplasmic filaments) [PMID 10610322]
- GLE1 (part of nuclear pore) [PMID 10684247]
- poly(A)+ mRNA export from nucleus